Arginine metabolism in Acetobacter fabarum
Subsystem of Ankrah2021 - Genome scale metabolic model of Drosophila gut microbe Acetobacter fabarum (BioModels MODEL2002040002), a genome-scale metabolic model of Acetobacter fabarum. It holds 6 reactions and 5 genes.

1. Arginine decarboxylase, EC 4.1.1.19
   L-Arginine + H+ -> Agmatine + CO2  (cytoplasm)
   Genes: HK20_02495

2. Ornithine Decarboxylase, EC 4.1.1.17
   H+ + Ornithine -> CO2 + Putrescine  (cytoplasm)
   Genes: HK20_02495 or HK20_10555

3. Spermidine synthase, EC 2.5.1.16
   S-Adenosylmethioninamine + Putrescine -> 5-Methylthioadenosine + H+ + Spermidine  (cytoplasm)
   Genes: HK20_09275

4. Methylthioadenosine nucleosidase, EC 3.2.2.16, 3.2.2.9
   5-Methylthioadenosine + H2O -> 5-Methylthio-D-ribose + Adenine  (cytoplasm)
   Genes: HK20_03735

5. Adenosylmethionine decarboxylase, EC 4.1.1.50
   S-Adenosyl-L-methionine + H+ -> S-Adenosylmethioninamine + CO2  (cytoplasm)
   Genes: HK20_09270

6. Aminopropylcadaverine synthase, EC 2.5.1.16
   1,5-Diaminopentane + S-Adenosylmethioninamine -> 5-Methylthioadenosine + H+ + N-3-aminopropyl-1,5-diaminopentane  (cytoplasm)
   Genes: HK20_09275